proviolacein (cpd24294) in ModelSEED biochemistry

formula C20H13N3O2, charge 0, mass 327.0; SMILES O=C1N=C(c2c[nH]c3ccc(O)cc23)C=C1c1c[nH]c2ccccc12; InChIKey AEUPUFUMWGIQGG-UHFFFAOYSA-N

Synonyms: 5-(5-hydroxy-1H-indol-3-yl)-3-(1H-indol-3-yl)-2H-pyrrol-2-one

MetaCyc CPD-14321; ChEBI 131916

Formed in:
- O2 + H+ + protoviolaceinate => H2O + CO2 + proviolacein (rxn23608)
- NADPH + 2 O2 + 2 H+ + protodeoxyviolaceinate => 2 H2O + NADP + CO2 + proviolacein (rxn52833)
- NADH + 2 O2 + 2 H+ + protodeoxyviolaceinate => 2 H2O + NAD + CO2 + proviolacein (rxn52834)